Organism: Homo sapiens

Steps in order:

(1) AVP(20-28) binds AVPR2
Equation: AVPR2 [plasma membrane] + AVP(20-28) [extracellular region] -> AVPR2:AVP(20-28) [plasma membrane]
Arginine vasopressin receptor 2 (AVPR2) (Birnbaumer et al. 1992) is expressed in the kidneys and can bind the signal peptide Arg-vasopressin (AVP(20-28)), a cleaved peptide from the precursor AVP protein (Mohr et al. 1985, Sausville et al. 1985). This receptor uses the G protein alpha s subunit as its second messenger system.
Where:
  AVPR2:AVP(20-28) = complex of AVPR2, AVP(20-28)
Evidence (PubMed): 2991279, 1534149, 4065330
Leads to: step 2
Leads on, in another pathway, to: ADORA2B:Ade-Rib binds heterometric G-protein Gs; Liganded Gs-activating GPCRs bind inactive heterotrimeric Gs

(2) AVP:AVPR2 Complex binds inactive heterotrimeric G(s) complex
Equation: AVPR2:AVP(20-28) + G-alpha(s):GDP:G-beta:G-gamma -> AVPR2:AVP:G-alpha(s):GDP:G-beta:G-gamma
Compartment: plasma membrane
The vasopressin receptor type 2 (AVPR2) interacts with G-protein alpha s via the third intracellular loop of AVPR2.
Where:
  G-alpha(s):GDP:G-beta:G-gamma = complex of G alpha (s):GDP, G-beta:G-gamma (candidates)
  G alpha (s):GDP = complex of GNAS, GDP
  GNAS = any of GNAS2, GNAS1
  G-beta:G-gamma (candidates) = complex of G-protein gamma subunit, G-protein beta subunit
  G-protein gamma subunit = any of GNGT1, GNG13, GNG2, GNG3, GNG4, GNG5, GNG7, GNG8, GNGT2, GNG10, GNG11, GNG12
  G-protein beta subunit = any of GNB3, GNB4, GNB1, GNB2, GNB5
  AVPR2:AVP:G-alpha(s):GDP:G-beta:G-gamma = complex of AVPR2:AVP(20-28), G-alpha(s):GDP:G-beta:G-gamma
Evidence (PubMed): 8621513, 9756892
Leads to: step 3

(3) AVP:AVPR2:heterotrimeric G(s) complex exchanges GDP for GTP
Equation: GTP [cytosol] + AVPR2:AVP:G-alpha(s):GDP:G-beta:G-gamma [plasma membrane] -> GDP [cytosol] + AVPR2:AVP:G-alpha(s):GTP:G-beta:G-gamma [plasma membrane]
The AVP:AVPR2 complex activates G-protein alpha s by causing a conformational change in G-protein alpha s that causes it to release GDP and bind GTP.
Where:
  AVPR2:AVP:G-alpha(s):GTP:G-beta:G-gamma = complex of AVPR2:AVP(20-28), G-alpha(s):GTP:G-beta:G-gamma
  G-alpha(s):GTP:G-beta:G-gamma = complex of G-beta:G-gamma (candidates), Gs:GTP
  Gs:GTP = complex of GTP, GNAS
Evidence (PubMed): 11968001, 10649434
Leads to: step 4

(4) Heterotrimeric G(s) complex dissociates
Equation: G-alpha(s):GTP:G-beta:G-gamma -> G-beta:G-gamma (candidates) + Gs:GTP
Compartment: plasma membrane
Catalysed by: G-alpha(s):GTP:G-beta:G-gamma, G protein activity (active unit: GNAS) (EC 3.6.5.2, 3.6.5.1)
The binding of GTP by G(s) alpha causes the heterotrimeric G-protein complex to reorientate, exposing previously bound faces of the G(s) alpha:GTP complex and the G-beta: G-gamma complex. Unlike the case with Gi/o heterotrimers, Gs heterotrimers are not observed to significantly dissociate in living cells.
Evidence (PubMed): 17900700, 17306374, 15569269, 8405712, 17095603, 18577758
Follows, from another pathway: GLP1R:GLP1 activates G(s)
Leads to: step 5
Leads on, in another pathway, to: G(s):GTP activates Adenylyl cyclase

(5) G alpha (s) activates adenylate cyclase
Equation: Gs:GTP + Adenylate cyclase (Mg2+ cofactor) -> Gs-activated adenylate cyclase
Compartment: plasma membrane
Catalysed by: Gs:GTP, adenylate cyclase activator activity (active unit: GNAS)
G(s)-alpha:GTP binds to inactive adenylate cyclase, causing a conformational transition in adenylate cyclase exposing the catalytic site and activating it.
Where:
  Adenylate cyclase (Mg2+ cofactor) = complex of 2 Mg2+, Adenylate cyclase
  Adenylate cyclase = any of ADCY2, ADCY3, ADCY4, ADCY6, ADCY7, ADCY9, ADCY1, ADCY5, ADCY8
  Gs-activated adenylate cyclase = complex of Gs:GTP, Adenylate cyclase (Mg2+ cofactor)
Evidence (PubMed): 9417641, 12058044
Follows, from another pathway: Dissociation of the Prostacyclin receptor:Gs complex; ADORA2B:Ade-Rib:GsGTP dissociates; Glucagon:GCGR mediates GTP-GDP exchange; ADM:CALCRL:RAMP2:G-alpha(s):GTP:G-beta:G-gamma dissociates; The Ligand:GPCR:Gs complex dissociates
Leads to: step 6
Leads on, in another pathway, to: Adenylate cyclase converts ATP to 3',5'-cyclic AMP (cAMP) and pyrophosphate

(6) ATP => 3',5'-cyclic AMP + diphosphate
Equation: ATP -> cAMP + PPi
Compartment: cytosol
Catalysed by: Gs-activated adenylate cyclase [plasma membrane], adenylate cyclase activity (active unit: Adenylate cyclase) (EC 4.6.1.1)
Activated adenylate cyclase associated with the plasma membrane catalyzes the reaction of cytosolic ATP to form 3',5'-cyclicAMP and pyrophosphate (Martin et al. 1987).
Where:
  cAMP = 3',5'-cyclic AMP(1-)
Evidence (PubMed): 3104109
Leads to: step 7
Leads on, in another pathway, to: cAMP hydrolysis by PDE4B; Activation of EPACs by cAMP; cAMP hydrolysis by Cam-PDE 1; PDE4A,C,D hydrolyse cAMP

(7) cAMP binds PKA tetramer
Equation: 4 cAMP + PKA tetramer -> PKA tetramer:4xcAMP
Compartment: cytosol
Protein kinase A (PKA) regulatory subunit isoforms differ in their tissue specificity and functional characteristics. The isoform activated in response to glucagon signaling is not known.
PKA kinase is a tetramer of two regulatory and two catalytic subunits. The regulatory subunits block the activity of the catalytic subunits.
cAMP binds the regulatory subunits, which leads to dissociation of the tetramer into two active dimers made up of a regulatory and a catalytic subunit.
Where:
  PKA tetramer = complex of 2 PKA regulatory subunit, 2 PRKACA,PRKACB,PRKACG
  PKA regulatory subunit = any of PRKAR1A, PRKAR1B, PRKAR2A, PRKAR2B
  PRKACA,PRKACB,PRKACG = any of PRKACA, PRKACB, PRKACG
  PKA tetramer:4xcAMP = complex of 4 cAMP, PKA tetramer
Evidence (PubMed): 16407073
Follows, from another pathway: Adenylate cyclase produces cAMP; Adenylate cyclase converts ATP to 3',5'-cyclic AMP (cAMP) and pyrophosphate
Leads to: step 8

(8) cAMP induces dissociation of inactive PKA tetramers
Equation: PKA tetramer:4xcAMP -> 2 PRKACA,PRKACB,PRKACG + cAMP:PKA regulatory subunit
Compartment: cytosol
Catalysed by: PKA tetramer:4xcAMP, cAMP binding (active unit: PKA regulatory subunit)
The protein kinase A (PKA) regulatory subunit isoforms differ in their tissue specificity and functional characteristics. The specific isoform activated in response to glucagon signaling is not known. The PKA kinase is a tetramer of two regulatory and two catalytic subunits. The regulatory subunits block the catalytic subunits. Binding of cAMP to the regulatory subunit triggers dissociation of the tetramer into two active dimers made up of a regulatory and a catalytic subunit.
Where:
  cAMP:PKA regulatory subunit = complex of 2 PKA regulatory subunit, 4 cAMP
Evidence (PubMed): 16407073
Leads to: step 9
Leads on, in another pathway, to: hormone-sensitive lipase (HSL) + 2 ATP -> phosphorylated HSL + 2 ADP; PKA phosphorylates NOS3 (eNOS) on serine-633; Phosphorylation of pChREBP (Thr 653) at Ser(196) by PKA; PKA tetramer:cAMP phosphorylates PF2K-Pase; PKA catalytic subunit translocates to the nucleus

(9) Phosphorylation of Aquaporin-2 by Protein Kinase A (PKA)
Equation: AQP2 tetramer [transport vesicle membrane] + 4 ATP [cytosol] -> p-S256-AQP2 tetramer [transport vesicle membrane] + 4 ADP [cytosol]
Catalysed by: PRKACA,PRKACB,PRKACG [cytosol], cAMP-dependent protein kinase activity (active unit: PRKACA,PRKACB,PRKACG) (EC 2.7.11.11)
Activated Protein Kinase A phosphorylates Aquaporin-2 at Serine 256. The phosphorylated form of AQP2 then traffics from intracellular vesicles to the apical plasma membrane.
Where:
  AQP2 tetramer = complex of 4 AQP2
  p-S256-AQP2 tetramer = complex of 4 p-S256-AQP2
  p-S256-AQP2: with O-phospho-L-serine at 256
Evidence (PubMed): 9227644, 12194985
Leads to: step 10

(10) Translocation of Aquaporin-2 from intracellular vesicles to the apical plasma membrane
Equation: p-S256-AQP2 tetramer [transport vesicle membrane] -> p-S256-AQP2 tetramer [plasma membrane]
Catalysed by: MYO5B:RABFIP2:RAB11A [cytoplasmic vesicle membrane], microfilament motor activity (active unit: MYO5B) (EC 5.6.1.8)
Intracellular vesicles bearing phosphorylated Aquaporin-2 tetramers are transported to the plasma membrane by a mechanism that may involve motor activity of myosin VB (inferred from rat, Nedvetsky et al. 2007) and dynein (inferred from toad bladder, Marples et al. 1996).
Where:
  MYO5B:RABFIP2:RAB11A = complex of MYO5B, RAB11FIP2, GGC-RAB11A:GTP
  GGC-RAB11A:GTP = complex of GTP, GGC-RAB11A
  GGC-RAB11A: with S-geranylgeranyl-L-cysteine at 212, S-geranylgeranyl-L-cysteine at 213
Evidence (PubMed): 9227644, 11076974, 8683474, 17156409, 16120822, 12194985
Leads to: step 13

(11) Aquaporin-1 passively transports water into cell
Equation: H2O [extracellular region] -> H2O [cytosol]
Catalysed by: AQP1 tetramer [plasma membrane], water channel activity (active unit: AQP1)
Aquaporin-1 (AQP1) passively transports water across the plasma membrane according to the osmotic gradient. In the kidney AQP1 is expressed in endothelial cells of the vasa recta, the proximal tubule, and thin descending limb of Henle, where it functions to recover water from filtrate during urine formation. AQP1 is expressed in many other tissues, such as red blood cells, pancreas, and choroid plexus. AQP1 plays a role in forming cerebrospinal fluid.
Where:
  AQP1 tetramer = complex of 4 AQP1
Evidence (PubMed): 12801959, 7678419, 14514735, 11034202, 1510932, 16407156, 14592814, 19574955, 18202181, 14701836, 9829975, 3049610, 1373524
Leads to: step 12

(12) Aquaporin-1 passively transports water out of cell
Equation: H2O [cytosol] -> H2O [extracellular region]
Catalysed by: AQP1 tetramer [plasma membrane], water channel activity (active unit: AQP1)
Aquaporin-1 (AQP1) passively transports water across the plasma membrane according to the osmotic gradient. In the kidney AQP1 is expressed in endothelial cells of the vasa recta, the proximal tubule, and thin descending limb of Henle, where it functions to recover water from filtrate during urine formation. AQP1 is expressed in many other tissues, such as red blood cells, pancreas, and choroid plexus. AQP1 plays a role in forming cerebrospinal fluid.
Evidence (PubMed): 12801959, 7678419, 14514735, 14701836, 18202181, 11034202, 1510932, 9829975, 3049610, 1373524, 14592814
Leads to: step 13

(13) p-S256-Aquaporin-2 passively transports water into cell
Equation: H2O [extracellular region] -> H2O [cytosol]
Catalysed by: p-S256-AQP2 tetramer [plasma membrane], water channel activity (active unit: p-S256-AQP2)
Aquaporin-2 (AQP2) passively transports water across membranes according to the osmotic gradient. AQP2 is mainly expressed in principal cells of the collecting duct and connecting tubule in the kidney. AQP2 function is acutely regulated by the antidiuretc hormone vasopressin. In the presence of vasopressin AQP is phosphorylated at Ser256, As inferred from rat and mouse Ser261, Ser264, and Thr269 may also be phosphorylated. These phosphorylations are thought to influence AQP2 trafficking and compartmentalization.
Evidence (PubMed): 19144687, 15703994, 8140421, 7535000, 9829975, 11076974, 7510718
Leads to: step 14, step 15

(14) Aquaporin-4 passively transports water out of cell
Equation: H2O [cytosol] -> H2O [extracellular region]
Catalysed by: AQP4 tetramer [plasma membrane], water channel activity (active unit: AQP4)
Aquaporin-4 (AQP4) passively transports water across the plasma membrane according to the osmotic gradient. AQP4 is expressed in the collecting duct of the kidney and in astroglial cells at the blood-brain barrier and ependymal cells lining the ventricles of the brain.
Where:
  AQP4 tetramer = complex of 4 AQP4
Evidence (PubMed): 8855281, 19383790, 17178220, 14514735, 18511455, 19170255

(15) Aquaporin-3 passively transports water out of cell
Equation: H2O [cytosol] -> H2O [extracellular region]
Catalysed by: AQP3 tetramer [plasma membrane], water channel activity (active unit: AQP3)
Aquaporin-3 (AQP3) passively transports water and glycerol across the plasma membrane according to the osmotic gradient. AQP3 is expressed in airway epithelia, secretory glands, skin, the collecting ducts of the kidney, and the basolateral surface of intestinal epithelium..
Where:
  AQP3 tetramer = complex of 4 AQP3
Evidence (PubMed): 9374640, 7503232, 9374639, 8063828, 7538665, 7526388, 15703994, 9369468, 18678926

Members (43): ADCY1, ADCY2, ADCY3, ADCY4, ADCY5, ADCY6, ADCY7, ADCY8, ADCY9, AQP1, AQP2, AQP3, AQP4, AVP, AVPR2, GNAS, GNB1, GNB2, GNB3, GNB4, GNB5, GNG10, GNG11, GNG12, GNG13, GNG2, GNG3, GNG4, GNG5, GNG7, GNG8, GNGT1, GNGT2, MYO5B, PRKACA, PRKACB, PRKACG, PRKAR1A, PRKAR1B, PRKAR2A, PRKAR2B, RAB11A, RAB11FIP2

Pathway: Vasopressin regulates renal water homeostasis via Aquaporins
Reactome R-HSA-432040; GO: renal water homeostasis (GO:0003091)

Parent pathway: Aquaporin-mediated transport

In the kidney water and solutes are passed out of the bloodstream and into the proximal tubule via the slit-like structure formed by nephrin in the glomerulus. Water is reabsorbed from the filtrate during its transit through the proximal tubule, the descending loop of Henle, the distal convoluted tubule, and the collecting duct.
Aquaporin-1 (AQP1) in the proximal tubule and the descending thin limb of Henle is responsible for about 90% of reabsorption (as estimated from mouse knockouts of AQP1). AQP1 is located on both the apical and basolateral surface of epithelial cells and thus transports water through the epithelium and back into the bloodstream.
In the collecting duct epithelial cells have AQP2 on their apical surface and AQP3 and AQP4 on their basolateral surface to transport water across the epithelium. The permeability of the epithelium is regulated by vasopressin, which activates the phosphorylation and subsequent translocation of AQP2 from intracellular vesicles to the plasma membrane.
Evidence (PubMed): 19096775, 17222168, 11773613, 15924268, 18566824